Pathway figure: Proposed metabolic pathway of troxipide in the urine of rats with GU
Paper: Metabolites profiling and pharmacokinetics of troxipide and its pharmacodynamics in rats with gastric ulcer. Hongbin Guo, et al. Sci Rep. 2020;10:13619. PMC7423950, F6
